Actn2 (MGI:MGI:109192)
Organism: Mus musculus
Type: Gene Ontology causal activity model

Annotated activities:
- Actn2 has LIM domain binding; input Ldb3 [PMID 10391924]
- Actn2 has actin filament binding [PMID 15465019]
- Actn2 acts causally upstream of or within muscle contraction [PMID 8618961]
- Actn2 has protein binding; input Cmya5 [PMID 16407236]
- Actn2 has protein binding; input Alms1 [PMID 22693585]
- Actn2 has protein binding; input Synpo2l [PMID 20215401]
- Actn2 has protein binding; input Ncoa2 [PMID 15072553]
- Actn2 has protein binding; input Myoz2 [PMID 11114196]
- Actn2 has protein binding; input Myoz1 [PMID 11114196]
- Actn2 has protein-macromolecule adaptor activity [PMID 8618961]
- Actn2 has transcription coactivator activity [PMID 15072553]
Other statements:
- Actn2 (located in Z disc (part of cardiac muscle cell)) [PMID 20215401]
- Actn2 (located in Z disc (part of cardiac muscle cell; part of heart)) [PMID 16407236]
- Actn2 (located in Z disc (part of striated muscle tissue)) [PMID 18761673]
- Actn2 (located in Z disc) [PMID 17360664]
- Actn2 (located in sarcomere (part of cardiac muscle cell)) [PMID 24840128]
- Actn2 (located in sarcomere) [PMID 16585392]
- Actn2 (located in striated muscle thin filament) [PMID 8618961]